Pathway: tRNA-queuosine biosynthesis
Organism: Prochlorococcus marinus (strain MIT 9312)

Class: tRNA modification

Member: S-adenosylmethionine:tRNA ribosyltransferase-isomerase, gene queA (PMT9312_0401), UniProt Q31CD3, EC 2.4.99.17
  7-aminomethyl-7-carbaguanosine(34) in tRNA + S-adenosyl-L-methionine = epoxyqueuosine(34) in tRNA + adenine + L-methionine + 2 H(+) [RHEA:32155]
  Location: Cytoplasm
  Function: Transfers and isomerizes the ribose moiety from AdoMet to the 7-aminomethyl group of 7-deazaguanine (preQ1-tRNA) to give epoxyqueuosine (oQ-tRNA).
  Evidence for the pathway: by sequence model
Member: NADPH-dependent 7-cyano-7-deazaguanine reductase, gene queF (PMT9312_1554), UniProt Q318T1, EC 1.7.1.13
  7-aminomethyl-7-carbaguanine + 2 NADP(+) = 7-cyano-7-carbaguanine + 2 NADPH + 3 H(+) [RHEA:13409]
  Location: Cytoplasm
  Function: Catalyzes the NADPH-dependent reduction of 7-cyano-7-deazaguanine (preQ0) to 7-aminomethyl-7-deazaguanine (preQ1).
  Evidence for the pathway: by sequence model
Member: Queuine tRNA-ribosyltransferase, gene tgt (PMT9312_0273), UniProt Q31CR1, EC 2.4.2.29
  7-aminomethyl-7-carbaguanine + guanosine(34) in tRNA = 7-aminomethyl-7-carbaguanosine(34) in tRNA + guanine [RHEA:24104]
  Cofactors: Zn(2+)
  Evidence for the pathway: by sequence model
